Pathway figure: Underlying mechanism of histone deacetylases in regulating ovarian cancer metastasis
Paper: The Roles of Histone Deacetylases in the Regulation of Ovarian Cancer Metastasis. Long Xu, et al. Int J Mol Sci. 2023 Oct;24(20). PMC10606123, F1
Candidate Homo sapiens genes, from OCR of the figure and alias matching: HDAC3, SIRT1, HDAC9, HDAC5, CTNNB1, HMGB1, HDAC6, FOXA1, KLF4, HDAC4, SIRT3

Caption: The underlying mechanism of histone deacetylases in regulating ovarian cancer metastasis. HDACs can regulate invasion and metastasis by deacetylating their non-histone substrates (such as tubulin, β-catenin, HMGB1 and KLF4), regulating the expression of p21, claudin-5, FOXA1 and twist, and prompting the activation of the PIAK/Akt signaling pathway. Abbreviations: forkhead box A1, FOXA1; high-motility group box-1 protein, HMGB1; histone deacetylase, HDAC; hypoxia-inducible factor-1α, HIF-1α; Kruppel-like factor 4, KLF4; sirtuins, SIRT; The phosphoinositide 3-kinase, PI3K.
